Pathway figure: Embryonic Stem Cell Self-Renewal
Paper: Novel Insights into Embryonic Stem Cell Self-Renewal Revealed Through Comparative Human and Mouse Systems Biology Networks. Karen G. Dowell, et al. Stem Cells. ;32(5):1161-1172. PMC4404315, Figure 3
Automatic matches of the figure's words to Homo sapiens gene names (unchecked): CSF3R, PIAS1, EPOR, PIAS2, GHR, PIAS3, STAM, IFNAR1, PIAS4, STAM2, IFNAR2, IFNGR1, CNTF, IRF9, IFNGR2, CTF1, IL11RA, CLCF1, PIM1, CISH, IL11, LEPR, CREBBP, LIF, LIFR, OSM, EP300, OSMR, PTPN6, IL20RA, IL20RB, SRC, IL21R, CRLF2

Caption: Analogously to , species-specific predictions are shown for a portion of the KEGG pathway map for JAK/STAT signaling focused on the IL-6 family of cytokines. A. The hESC predicted JAK/STAT signaling pathway showed that Stat3 is the gene most correlated to self-renewal, while upstream pathway participants exhibited lower SRC scores and weaker connection probabilities, suggesting that cytokines other than the IL-6 family, or signaling cross talk, may be required for STAT3 activation in hESCs. B. The mESC predicted JAK/STAT signaling pathway showed a strong connection between Lif and its putative target, Il6st. Further, key known mouse self-renewal genes in this pathway, including Lif, Il6st, and Stat3 are strongly correlated to other self-renewal genes as indicated by SRC score.
